ribonuclease P/MRP protein subunit POP3
KEGG ortholog K14522
Symbol: POP3
EC: 3.1.26.5

[Pathways]
* Ribosome biogenesis in eukaryotes (map03008)

[Functional classification]
* KEGG Orthology (KO) > Brite Hierarchies > Protein families: genetic information processing > Ribosome biogenesis
* KEGG Orthology (KO) > Brite Hierarchies > Protein families: genetic information processing > Transfer RNA biogenesis
* KEGG Orthology (KO) > Brite Hierarchies > Protein families: genetic information processing > Mitochondrial biogenesis
* Enzymes > 3. Hydrolases > 3.1  Acting on ester bonds > 3.1.26  Endoribonucleases producing 5'-phosphomonoesters > 3.1.26.5  ribonuclease P
* Ribosome biogenesis > Eukaryotic type > Pre-60S particles > RNases > RNase MRP
* Transfer RNA biogenesis > Eukaryotic type > 5'processing factors > Ribonucrease P
* Mitochondrial biogenesis > Mitochondrial DNA transcription, translation, and replication factors > Mitochondrial transcription and translation factors > RNase MRP

[Genes in model organisms]
* Saccharomyces cerevisiae (budding yeast): POP3
* Schizosaccharomyces pombe (fission yeast): pop23

[Cross-references]
* GO: 0004526

[References]
* Dichtl B and Tollervey D. Pop3p is essential for the activity of the RNase MRP and RNase P ribonucleoproteins in vivo. EMBO J 16:417-29 (1997) PMID:9029160
